ZNF417 (zinc finger protein 417)
Signalling relations curated in SPIKE. Organism: Homo sapiens.

- Interacts with: CCDC85B (Y2H) [PMID 16189514]; MDFI (IP) [PMID 16189514, 16713569]; KRTAP4-12 (IP) [PMID 16189514, 16713569]; TRIM37 (IP) [PMID 16189514, 16713569]; ZBTB43 (IP) [PMID 16189514]; BEGAIN (Y2H) [PMID 16189514]; CEP72 (Y2H) [PMID 16189514, 17145710]